N-Acetyl-beta-D-glucosaminylamine (cpd00912) in ModelSEED biochemistry

formula C8H16N2O5, charge 0, mass 220.0; SMILES CC(=O)N[C@@H]1[C@@H](O)[C@H](O)[C@@H](CO)O[C@H]1N; InChIKey MCGXOCXFFNKASF-FMDGEEDCSA-N

Synonyms: 2-acetamido-2-deoxy-beta-D-glucopyranosylamine; N-acetyl-beta-glucosaminylamine

KEGG C01239; MetaCyc N-ACETYL-BETA-GLUCOSAMINYLAMINE; ChEBI 15947

Formed in:
- H2O + N4-(Acetyl-beta-D-glucosaminyl)asparagine => L-Aspartate + H+ + N-Acetyl-beta-D-glucosaminylamine (rxn02452, EC 3.5.1.26)
- H2O + 4-N-(N-Acetyl-D-glucosaminyl)-protein <=> H+ + N-Acetyl-beta-D-glucosaminylamine + Peptide L-aspartate (rxn14348, EC 3.5.1.52)
- H2O + CPD-8541 <=> H+ + N-Acetyl-beta-D-glucosaminylamine + Protein-L-Aspartates (rxn18162, EC 3.5.1.52)
- H2O + 4-N-(N-Acetyl-D-glucosaminyl)-protein <=> ADP + N-Acetyl-beta-D-glucosaminylamine + Peptide L-aspartate (rxn31733, EC 3.5.1.52)